Data on one enzyme class from the literature (BRENDA) (part 5 of 31)

Reaction and mechanism:
- ATP + a [protein]-L-tyrosine = ADP + a [protein]-L-tyrosine phosphate (catalytic mechanism); Homo sapiens [Lin 2005b]
- ATP + a [protein]-L-tyrosine = ADP + a [protein]-L-tyrosine phosphate (reaction mechanism); eukaryota [Adams 2001]
- ATP + a [protein]-L-tyrosine = ADP + a [protein]-L-tyrosine phosphate (regulation of enzyme activity involves the activation loop, a polypeptide region outside the active site cleft, which is reversibly phosphorylated); eukaryota [Adams Joseph 2003]
- ATP + a [protein]-L-tyrosine = ADP + a [protein]-L-tyrosine phosphate (residue W1038 is essential for catalytic activity); Mus musculus [Frenzel 2006]
- ATP + a [protein]-L-tyrosine = ADP + a [protein]-L-tyrosine phosphate (structure-function relation ship, active site structure, catalytic mechanism involving the catalytic base Asp386 and enzyme regulation, overview); Homo sapiens [Roskoski 2004]
- ATP + a [protein]-L-tyrosine = ADP + a [protein]-L-tyrosine phosphate (structure-function relationship, active site structure, catalytic mechanism and enzyme regulation, overview); Gallus gallus, Rous sarcoma virus [Roskoski 2004]
- ATP + a [protein]-L-tyrosine = ADP + a [protein]-L-tyrosine phosphate (substrate binding site involving residues R279, R281, and R283, more distant residues S280, F382, S273, and D276 are also important for activity); Homo sapiens [Lee 2003]

Natural substrates and products:
- ALK-MYH9 performs tyrosine autophosphorylation in vivo, but not in vitro, possible mechanism; Homo sapiens [Lamant 2003]
- Batk may function as a brain-specific regulator of kinases involved in the development and maintenance of the nervous system; Rattus norvegicus [Kuo 1994]
- Brutons tyrosine kinase is involved in B lymphocyte chemotaxis and homing, overview; Mus musculus, Homo sapiens [Ortolano 2006]
- CARDIAK may be involved in NF-kappa B/JNK signaling and in the generation of the proinflammatory cytokine IL-1 beta through activation of caspase-1; Homo sapiens [Thome 1998]
- CSK is involved in regulation of src family kinases; Rattus norvegicus [Okada 1991]
- CX3CL1, i.e. fractalkine, only member of the delta subclass of chemokines, triggers PTK Syk activity in monocytes/macrophages localized in F-actin-enriched cell protrusions, which are formed due to CX3CL1 treatment and subsequent increase in F-actin, Syk deficiency results in strong impairment of RAW cell migration to CX3CL1, overview; Mus musculus [Gevrey 2005]
- Csk is essential for mouse embryonic development, Csk plays a role in G protein-coupled receptor- and receptor tyrosine kinase-induced fibroblast cell migration, overview, modeling of Csk regulation of focal adhesion turnover; Mus musculus [McGarrigle 2006]
- Ctk is involved in the regulation of neural function and differentiation of male germ cells through interactions with members of the Src family kinases; Mus musculus [Kaneko 1995]
- Etk is essential for polymyxin resistance, while Wzc is not; Escherichia coli K-12 [Lacour 2006]
- FAK plays a role in the anoikis phenomenon or anchorage-dependent cell survival, and in angiogenesis and formation of new blood vessels, overview, downstream targets of the FAK and PYK2 are MAP kinases implicated in proliferative processes, PYK2 is an essential linker between G-protein coupled receptor and the MAPK cascade, overview; Homo sapiens [Angelucci 2007]
- Fes is involved in the regulation of cell-cell and cell-matrix interactions mediated by adherens junctions and focal adhesions, the activated form of the kinase can induce cellular transformation, overview; Homo sapiens [Gnemmi 2007]
- Fes tyrosine kinase promotes survival and terminal granulocyte differentiation of factor-dependent myeloid progenitors (32D) and activates lineage-specific transcription factors, e.g. CCAAT/enhancer-binding protein-alpha and STAT3, down-regulation of macrophage marker F4/80; Homo sapiens [Kim 2003a]
- Fps/Fes and Fer protein-tyrosine kinases play redundant roles in regulating hematopoiesis; Mus musculus [Senis 2003]
- Fps/Fes tyrosine kinase is involved in regulation of erythropoiesis and of myeloid differentiation and survival; Mus musculus [Sangrar 2004]
- Fyn tyrosine kinase is involved in actin stress fiber formation in fibroblasts; Homo sapiens [Xu 2007]
- HYL plays a significant role in the signal transduction of hematopoietic cells; Homo sapiens [Sakano 1994]
- Hck is involved in a number of cell signal transduction pathways, frequently in pathways associated with immune response; Homo sapiens [Horita 1998]
- IP3 production in the hypersensitive response of lemon seedlings against Alternaria alternata involves active protein tyrosine kinases but not a G-protein, overview; Citrus limon [Ortega 2005]
- JAK2 is an important intracellular mediator of cytokine signalling, JAK2 deficiency may lead to hematologic cancers, and a number of immune diseases; Homo sapiens [Lucet 2006]
- JAK3 deficiency in a patient with severe combined immunodeficiency over 20 years after bone marrow transplantation: persistence of genetically and biochemically defective autologous B cells, associated with reconstitution of cellular and humoral immunity, suggests that integrity of the gammac-JAK3 signalling pathway is not strictly required for immunoglobulin production; Homo sapiens [Bozzi 1998]
- JAK3 deficiency in humans results in autosomal recessive T-B+ severe combined immunodeficiency disease; Homo sapiens [Schumacher 2000]
- JAK3 kinase is associated with terminal differentiation of hematopoietic cells; Mus musculus [Rane 1994]
- JAK3 splice isoforms are functional in JAK3 signaling and may enrich the complexity of the intracellular response functional in IL-2 or cytokine signaling; Homo sapiens [Lai 1995]
- Jak2 is involved in transcriptional signaling and ligand-independent gene expression, and increases the activity of erythropoietin receptor cell-surface expression, overview, enzyme deficiency is involved in lymphoid leukemia, overview; Drosophila melanogaster, Mus musculus, Homo sapiens [Wallace 2006]
- Lyn is an important B cell signaling kinase of the Src tyrosine kinase family with a broad range of functions from cytoskeletal changes to induction of apoptosis, Lyn and and its interaction with rafts and TLR2 are involved in the initial stages of Pseudomonas aeruginosa interaction with host cells and invasion of an alveolar epithelial cell line, primary lung cells, and rat lungs by Pseudomonas aeruginosa, overview; Pseudomonas aeruginosa [Kannan 2006]
- Ntk may play an inhibitory role in the control of T-cell proliferation; Mus musculus [Chow 1994]
- PTK6 may function as an intracellular signal transducer in specific tissues; Homo sapiens [Lee 1998]
- PTKs are involved in cell signalling; Homo sapiens [Lin 2005b]
- PYK2 is involved in vascular endothelial growth factor-induced activities, such as cell migration, blood vessel formation, Pyk2 forms complexes with Src tyrosine kinase for activation of the Akt tyrosine kinase pathway, PYK2 is required in receptor- and ischemia-activated signaling events leading to endothelial NO synthase phosphorylation and modulation of endothelial NO synthase-mediated vasoactive function and angiogenic response, PYK2 is involved in Ca2+ mobilization in muscle cells, overview; Mus musculus [Matsui 2007]
- RIP2 interacts with members of the TNFR-1 signaling complex, including inhibitor of apoptosis protein cIAP1 and with members of the TNFR-associated factor family, specifically TRAF1, TRAF5, and TRAF6, but not with TRAF2, TRAF3, or TRAF4; Homo sapiens [McCarthy 1998]
- Rlk has potential functions in intrathymic T cell development and mature T cell signaling; Mus musculus [Hu 1995]
- Src PTK plays a role in NF-kappaB activation in epithelial cells, Src PTKs are important in regulation of vascular permeability and acute inflammatory responses, and are essential for the recruitment and activation of monocytes, macrophages, neutrophils, and other immune cells, Src PTKs can also regulate the functional activity of these receptors and is involved in cell signaling, biological functions, cellular and molecular mechanisms, overview; Mus musculus, Homo sapiens, Rattus norvegicus [Okutani 2006]
- Src activates an outwardly rectifying chloride current in myocytes being involved in osmotic swelling, enzyme inhibition also inhibits stretch-activated Cl- current, mechanism, overview; Oryctolagus cuniculus [Browe 2003]
- Src and Abl regulation, overview, cytoplasmic tyrosine kinase Src is involved in signal transduction induced by growth factors and integrins, Src also shows oncogenic activity when it is deregulated, Abl mediates Src-induced extracellular regulated kinase 5, ERK5, activation to drive cell transformation; Mus musculus [Sirvent 2007]
- Src and Abl regulation, overview, cytoplasmic tyrosine kinase Src is involved in signal transduction induced by growth factors and integrins, Src also shows oncogenic activity when it is deregulated, Abl mediates Src-induced extracellular regulated kinase 5, ERK5, activation to drive cell transformation, Abl/Rac and Abl/ERK5 pathways also operate in human MCF7 and BT549 breast cancer cells, where neoplastic transformation depends on Src-like activities, overview; Homo sapiens [Sirvent 2007]
- Src and Src-family protein-tyrosine kinases are proto-oncogenes important in cell morphology, motility, proliferation, and survival, regulation by reversible phosphorylation, overview; Gallus gallus, Homo sapiens, Rous sarcoma virus [Roskoski 2004]
- Src family kinases Hck, Fyn and Src are constitutively expressed and are required for murine embryonic stem cell growth and differentiation, regulation of SFKs in response to leukemia inhibitory factor LIF and other growth factors, overview; Mus musculus [Meyn 2005]
- Src-dependent outside-in signalling is a key step in the process of autoregulation of beta2 integrins in polymorphonuclear cells and required for adhesion of interleukin-8, Src PTKs are required for macrophage antigen-1-mediated adhesion, which is inhibited by cytochalasin D and involved F-actin and protein P-110, overview; Homo sapiens [Piccardoni 2004]
- Src-family protein tyrosine kinases are proto-oncogenic enzymes controlling mammalian cell growth and proliferation, the enzymes are regulated by activation through autophosphorylation of their kinase domain and by inhibition through phosphorylation of their regulatory tyrosine residue near the C-terminus, mechanism, overview, abberrant SFK activation contributes to cancer development; Homo sapiens [Chong 2005]
- Syk kinase is involved in cell motility and activation of phosphatidylinositol 3'-kinase, Syk kinase inhibits the tyrosine phosphorylation of IkappaBalpha and thus inhibits activation of NFkappaB via interaction of IkappaBalpha and phosphatidylinositol 3'-kinase, pathway regulation, overview; Homo sapiens [Mahabeleshwar 2003b]
- Syk protein tyrosine kinase is involved in lipopolysaccharide-induced responses and intracellular signaling leading to release of pro-inflammatory mediators in macrophages, overview; Homo sapiens, Rattus norvegicus [Ulanova 2007]
- TGF-beta RII expression is down-regulated in cells treated with exogenous TGF-beta1; Rattus norvegicus [Choi 1993]
- Tec family tyrosine kinases play a central role in hematopoietic cellular signaling; Homo sapiens [Nore 2003]
- Toll-like receptors TLR-8 and TLR-9 require activation/phosphorylation by Btk for acting incell signaling, overview, enzyme deficiency is involved in development of male immune disorder X-linked agammaglobulineamia, XLA; Homo sapiens [Doyle 2007]
- Yes kinase is required during development, overview; Danio rerio [Tsai 2005]
- ZAP-70 that associates with T cell antigen receptor zeta chain and undergoes tyrosine phosphorylation following TCR stimulation; Homo sapiens [Chan 1992]
- a multisite model for Fyn binding and regulation, overview, subtype-selective modulation by tyrosine phosphorylation/dephosphorylation provides a mechanism for differential regulation of sodium channels by neurotrophins and tyrosine phosphorylation in unmyelinated axons and dendrites, where NaV1.2 channels are expressed in brain neurons, overview; Homo sapiens [Beacham 2007]
- activating motif occurs in four discrete steps: binding of p59fyn, phosphorylation of the motif, binding of ZAP-70, and activation of ZAP-70 kinase activity; Mus musculus [Gauen 1994]
- activation of FadK may be an important early step in intracellular signal transduction pathways triggered in response to cell interactions with the extracellular matrix; Mus musculus [Hanks 1992]
- active c-Fes tyrosine kinase binds tubulin and microtubules through separate domains and promotes microtubule assembly, c-Fes colocalization with microtubules in vivo requires the SH2 enzyme domain, implication in the differentiation of vascular, endothelial, myeloid, hematopoietic, and neuronal cells, overview; Homo sapiens [Laurent 2004]
- activin and its receptor play an important role in development; Homo sapiens [Matzuk 1992]
- activity of WEE1Hu is regulated by phosphorylation and proteolytic degradation, WEE1Hu plays a role in inhibiting mitosis before M phase by phosphorylating cyclin B1-Cdc2; Homo sapiens [Watanabe 1995]
- antagonistic regulation of swelling-activated Cl- current in rabbit ventricle by Src and EGFR protein tyrosine kinases, overview; Oryctolagus cuniculus [Ren 2005]
- appear to play a role in B-cell-IgM and FcERI receptor signaling; Rattus norvegicus [Rider 1994]
- associated with breast cancer and osteoporosis; Rous sarcoma virus [Plummer 1997]
- autosomal recessive form of severe combined immunodeficiency disease in which ZAP-70 is absent as a result of mutations in the ZAP-70 gene. This absence is associated with defects in TCR signal transduction. Integral role in T cell activation and differentiation; Homo sapiens [Chan 1994a]
- blocks cell division when overexpressed in Hela cells; Homo sapiens [McGowan 1993]
- c-Abl activates p21 transcription via interaction with and regulation of the DNA-binding of p53, c-Abl also recruits p53 to the p21 promoter, overview; Homo sapiens [Jing 2007]
- c-Abl is regulated by conformational changes through intramolecular interactions and phosphorylation, overview; Homo sapiens [Nagar 2006]
- c-Src is a physiologically relevant substrate for Methionine aminopeptidases, whose dysfunction is likely to account for the cell-cycle effects of MetAP inhibitors including bengamide A, overview; Homo sapiens [Hu 2007]
- cell-surface receptor required for transduction of environmental signals into an appropriate developmental response, controls dauer larva development; Caenorhabditis elegans [Georgi 1990]
- could be responsible for the tyrosine phosphorylation observed in a murine thymic medullary epithelial cell line E-5 following complex formation with thymocytes; Mus musculus [Hebert 1994]
- deficient expression of a B cell cytoplasmic tyrosine kinase in human X-linked agammaglobulinemia; Mus musculus [Tsukada 1993]
- directly implicated in the pathogenesis of X-linked agammaglobulinaemia; Mus musculus [Sideras 1994]
- down-regulation of Wee1-like kinase activity by phosphorylation at mitosis is a multistep process that occurs after other biochemical reactions have signaled the successful completion of S phase; Xenopus laevis [Mueller 1995]
- effector of phosphatidylinositol 3'-kinase and is involved in interleukin 6-induced neuroendocrine differentiation of prostate cancer cells; Homo sapiens [Qiu 1998]
- elevated levels of p56tck can contribute to the malignant properties of LSTRA cells; Mus musculus [Voronova 1986]
- enzyme can have a protein-protein interaction, through its putative SH3 binding site, with at least two intracellular SH3-containing proteins; Bos taurus [Ethier 1997]
- enzyme deficiency leads to X-linked agammaglobulinemia, XLA, a humoral primary immunodeficiency in which affected patients have very low levels of peripheral B cells and a profound deficiency of all immunoglobulin isotypes, overview; Homo sapiens [Lopez-Herrera 2007]
- enzyme is crucial for B cell development. Loss of kinase activity results in the human immunodeficiency, X-linked agammaglobulinemia, characterized by a failure to produce B cells; Mus musculus [Rawlings 1993]
- enzyme is implicated in neoplastic transformation; Mus musculus [Garvin 1988]
- enzyme is involved in TGFbeta signaling; Caenorhabditis elegans [Krishna 1999]
- enzyme is involved in bone morphogenetic protein signaling; Homo sapiens [Howe 2001]
- enzyme is involved in cell growth, differentiation, and apoptosis; Oncorhynchus mykiss [Burlando 2003]
- enzyme is involved in pathway for signaling through glycosyl-phosphatidylinositol (GPI)-anchored membrane proteins; Mus musculus [Shenoy-Scaria 1993]

Enzyme: EC 2.7.10.2: non-specific protein-tyrosine kinase.
Protein:
- YES1 (P07947); Homo sapiens [Sukegawa 1987, Nelin 2016b]
- YES1 (P07947) (YES1); Homo sapiens [Sancier 2011]
- YES1 (P09324); Gallus gallus [Marcelle 1992, Sudol 1988, Zheng 1989]
- yes1 (P10936); Xenopus laevis [Steele 1989a]
- Yes1 (Q04736); Mus musculus [Hebert 1994, Klages 1993]
- YES1 (Q28923); Canis lupus familiaris [Zhao 1995]
- YRK (Q02977), FYN (Q05876); Gallus gallus [Sudol 1993]
- ZAP70 (P43403); Homo sapiens [Chan 1992, Chan 1994a, Isakov 1995]
- Zap70 (P43404); Mus musculus [Gauen 1994]

References:
[Plummer 1997] Plummer, M.S.; Holland, D.R.; Shahripour, A.; Lunney, E.A.; Fergus, J.H.; Marks, J.S.; McConnell, P.; Mueller, W.T.; Sawyer, T.K. Design, synthesis, and cocrystal structure of a nonpeptide Src SH2 domain ligand (1997), J. Med. Chem., 40, 3719-3725.
[Garvin 1988] Garvin, A.M.; Pawar, S.; Marth, J.D.; Perlmutter, R.M. Structure of the murine lck gene and its rearrangement in a murine lymphoma cell line (1988), Mol. Cell. Biol., 8, 3058-3064.
[Shenoy-Scaria 1993] Shenoy-Scaria, A.M.; Gauen, L.K.; Kwong, J.; Shaw, A.S.; Lublin, D.M. Palmitylation of an amino-terminal cysteine motif of protein tyrosine kinases p56lck and p59fyn mediates interaction with glycosyl-phosphatidylinositol-anchored proteins (1993), Mol. Cell. Biol., 13, 6385-6392.
[Voronova 1986] Voronova, A.F.; Sefton, B.M. Expression of a new tyrosine protein kinase is stimulated by retrovirus promoter insertion (1986), Nature, 319, 682-685.
[Sukegawa 1987] Sukegawa, J.; Semba, K.; Yamanashi, Y.; Nishizawa, M.; Miyajima, N.; Yamamoto, T.; Toyoshima, K. Characterization of cDNA clones for the human c-yes gene (1987), Mol. Cell. Biol., 7, 41-47.
[Rider 1994] Rider, L.G.; Raben, N.; Miller, L.; Jelsema, C. The cDNAs encoding two forms of the LYN protein tyrosine kinase are expressed in rat mast cells and human myeloid cells (1994), Gene, 138, 219-222.
[Horita 1998] Horita, D.A.; Baldisseri, D.M.; Zhang, W.; Altieri, A.S.; Smithgall, T.E.; Gmeiner, W.H.; Byrd, R.A. Solution structure of the human Hck SH3 domain and identification of its ligand binding site (1998), J. Mol. Biol., 278, 253-265.
[Marcelle 1992] Marcelle, C.; Eichmann, A. Molecular cloning of a family of protein kinase genes expressed in the avian embryo (1992), Oncogene, 7, 2479-2487.
[Sudol 1988] Sudol, M.; Kieswetter, C.; Zhao, Y.H.; Dorai, T.; Wang, L.H.; Hanafusa, H. Nucleotide sequence of a cDNA for the chick yes proto-oncogene: comparison with the viral yes gene (1988), Nucleic Acids Res., 16, 9876.
[Zheng 1989] Zheng, X.F.; Podell, S.; Sefton, B.M.; Kaplan, P.L. The sequence of chicken c-yes and p61c-yes (1989), Oncogene, 4, 99-104.
[Steele 1989a] Steele, R.E.; Irwin, M.Y.; Knudsen, C.L.; Collett, J.W.; Fero, J.B. The yes proto-oncogene is present in amphibians and contributes to the maternal RNA pool in the oocyte (1989), Oncogene Res., 4, 223-233.
[Okada 1991] Okada, M.; Nada, S.; Yamanashi, Y.; Yamamoto, T.; Nakagawa, H. CSK: a protein-tyrosine kinase involved in regulation of src family kinases (1991), J. Biol. Chem., 266, 24249-24252.
[Rawlings 1993] Rawlings, D.J.; Saffran, D.C.; Tsukada, S.; Largaespada, D.A.; Grimaldi, J.C.; Cohen, L.; Mohr, R.N.; Bazan, J.F.; Howard, M.; Copeland, N.G.; et al. Mutation of unique region of Bruton's tyrosine kinase in immunodeficient XID mice (1993), Science, 261, 358-361.
[Sideras 1994] Sideras, P.; Muller, S.; Shiels, H.; Jin, H.; Khan, W.N.; Nilsson, L.; Parkinson, E.; Thomas, J.D.; Branden, L.; Larsson, I.; et al. Genomic organization of mouse and human Bruton's agammaglobulinemia tyrosine kinase (Btk) loci (1994), J. Immunol., 153, 5607-5617.
[Tsukada 1993] Tsukada, S.; Saffran, D.C.; Rawlings, D.J.; Parolini, O.; Allen, R.C.; Klisak, I.; Sparkes, R.S.; Kubagawa, H.; Mohandas, T.; Quan, S.; et al. Deficient expression of a B cell cytoplasmic tyrosine kinase in human X-linked agammaglobulinemia (1993), Cell, 72, 279-290.
[Chow 1994] Chow, L.M.; Jarvis, C.; Hu, Q.; Nye, S.H.; Gervais, F.G.; Veillette, A.; Matis, L.A. Ntk: a Csk-related protein-tyrosine kinase expressed in brain and T lymphocytes (1994), Proc. Natl. Acad. Sci. USA, 91, 4975-4979.
[Kaneko 1995] Kaneko, Y.; Nonoguchi, K.; Fukuyama, H.; Takano, S.; Higashitsuji, H.; Nishiyama, H.; Takenawa, J.; Nakayama, H.; Fujita, J. Presence of alternative 5' untranslated sequences and identification of cells expressing ctk transcripts in the brain and testis (1995), Oncogene, 10, 945-952.
[Kuo 1994] Kuo, S.S.; Moran, P.; Gripp, J.; Armanini, M.; Phillips, H.S.; Goddard, A.; Caras, I.W. Identification and characterization of Batk, a predominantly brain-specific non-receptor protein tyrosine kinase related to Csk (1994), J. Neurosci. Res., 38, 705-715.
[Sakano 1994] Sakano, S.; Iwama, A.; Inazawa, J.; Ariyama, T.; Ohno, M.; Suda, T. Molecular cloning of a novel non-receptor tyrosine kinase, HYL (hematopoietic consensus tyrosine-lacking kinase) (1994), Oncogene, 9, 1155-1161.
[Hu 1995] Hu, Q.; Davidson, D.; Schwartzberg, P.L.; Macchiarini, F.; Lenardo, M.J.; Bluestone, J.A.; Matis, L.A. Identification of Rlk, a novel protein tyrosine kinase with predominant expression in the T cell lineage (1995), J. Biol. Chem., 270, 1928-1934.
[Chan 1992] Chan, A.C.; Iwashima, M.; Turck, C.W.; Weiss, A. ZAP-70: a 70 kd protein-tyrosine kinase that associates with the TCR zeta chain (1992), Cell, 71, 649-662.
[Chan 1994a] Chan, A.C.; Kadlecek, T.A.; Elder, M.E.; Filipovich, A.H.; Kuo, W.L.; Iwashima, M.; Parslow, T.G.; Weiss, A. ZAP-70 deficiency in an autosomal recessive form of severe combined immunodeficiency (1994), Science, 264, 1599-1601.
[Isakov 1995] Isakov, N.; Wange, R.L.; Burgess, W.H.; Watts, J.D.; Aebersold, R.; Samelson, L.E. ZAP-70 binding specificity to T cell receptor tyrosine-based activation motifs: the tandem SH2 domains of ZAP-70 bind distinct tyrosine-based activation motifs with varying affinity (1995), J. Exp. Med., 181, 375-380.
[Gauen 1994] Gauen, L.K.; Zhu, Y.; Letourneur, F.; Hu, Q.; Bolen, J.B.; Matis, L.A.; Klausner, R.D.; Shaw, A.S. Interactions of p59fyn and ZAP-70 with T-cell receptor activation motifs: defining the nature of a signalling motif (1994), Mol. Cell. Biol., 14, 3729-3741.
[Qiu 1998] Qiu, Y.; Robinson, D.; Pretlow, T.G.; Kung, H.J. Etk/Bmx, a tyrosine kinase with a pleckstrin-homology domain, is an effector of phosphatidylinositol 3'-kinase and is involved in interleukin 6-induced neuroendocrine differentiation of prostate cancer cells (1998), Proc. Natl. Acad. Sci. USA, 95, 3644-3649.
[Bozzi 1998] Bozzi, F.; Lefranc, G.; Villa, A.; Badolato, R.; Schumacher, R.F.; Khalil, G.; Loiselet, J.; Bresciani, S.; O'Shea, J.J.; Vezzoni, P.; Notarangelo, L.D.; Candotti, F. Molecular and biochemical characterization of JAK3 deficiency in a patient with severe combined immunodeficiency over 20 years after bone marrow transplantation: implications for treatment (1998), Br. J. Haematol., 102, 1363-1366.
[Lai 1995] Lai, K.S.; Jin, Y.; Graham, D.K.; Witthuhn, B.A.; Ihle, J.N.; Liu, E.T. A kinase-deficient splice variant of the human JAK3 is expressed in hematopoietic and epithelial cancer cells (1995), J. Biol. Chem., 270, 25028-25036.
[Schumacher 2000] Schumacher, R.F.; Mella, P.; Badolato, R.; Fiorini, M.; Savoldi, G.; Giliani, S.; Villa, A.; Candotti, F.; Tampalini, A.; O'Shea, J.J.; Notarangelo, L.D. Complete genomic organization of the human JAK3 gene and mutation analysis in severe combined immunodeficiency by single-strand conformation polymorphism (2000), Hum. Genet., 106, 73-79.
[Sudol 1993] Sudol, M.; Greulich, H.; Newman, L.; Sarkar, A.; Sukegawa, J.; Yamamoto, T. A novel Yes-related kinase, Yrk, is expressed at elevated levels in neural and hematopoietic tissues (1993), Oncogene, 8, 823-831.
[Hebert 1994] Hebert, B.; Bergeron, J.; Tijssen, P.; Potworowski, E.F. Protein tyrosine kinases transcribed in a murine thymic medullary epithelial cell line (1994), Gene, 143, 257-260.
[Klages 1993] Klages, S.; Adam, D.; Eiseman, E.; Fargnoli, J.; Dymecki, S.M.; Desiderio, S.V.; Bolen, J.B. Molecular cloning and analysis of cDNA encoding the murine c-yes tyrosine protein kinase (1993), Oncogene, 8, 713-719.
[Lee 1998] Lee, H.; Kim, M.; Lee, K.H.; Kang, K.N.; Lee, S.T. Exon-intron structure of the human PTK6 gene demonstrates that PTK6 constitutes a distinct family of non-receptor tyrosine kinase (1998), Mol. Cells, 8, 401-407.
[Zhao 1995] Zhao, D.M.; Tateyama, S.; Miyoshi, N.; Uchida, K.; Yamaguchi, R.; Yamagami, T.; Hayashi, T. Sequence of the canine c-yes proto-oncogene (1995), Res. Vet. Sci., 59, 230-233.
[Rane 1994] Rane, S.G.; Reddy, E.P. JAK3: a novel JAK kinase associated with terminal differentiation of hematopoietic cells (1994), Oncogene, 9, 2415-2423.
[Hanks 1992] Hanks, S.K.; Calab, M.B.; Harper, M.C.; Patel, S.K. Focal adhesion protein-tyrosine kinase phosphorylated in response to cell attachment to fibronectin (1992), Proc. Natl. Acad. Sci. USA, 89, 8487-8491.
[Adams Joseph 2003] Adams Joseph, A. Activation loop phosphorylation and catalysis in protein kinases: is there functional evidence for the autoinhibitor model? (2003), Biochemistry, 42, 601-607.
[Adams 2001] Adams, J.A. Kinetic and catalytic mechanisms of protein kinases (2001), Chem. Rev., 101, 2271-2290.
[Howe 2001] Howe, J.R.; Bair, J.L.; Sayed, M.G.; Anderson, M.E.; Mitros, F.A.; Petersen, G.M.; Velculescu, V.E.; Traverso, G.; Vogelstein, B. Germline mutations of the gene encoding bone morphogenetic protein receptor 1A in juvenile polyposis (2001), Nat. Genet., 28, 184-187.
[Krishna 1999] Krishna, S.; Maduzia, L.L.; Padgett, R.W. Specificity of TGFbeta signaling is conferred by distinct type I receptors and their associated SMAD proteins in Caenorhabditis elegans (1999), Development, 126, 251-260.
[Ethier 1997] Ethier, J.F.; Lussier, J.G.; Silversides, D.W. Bovine activin receptor type IIB messenger ribonucleic acid displays alternative splicing involving a sequence homologous to Src-homology 3 domain binding sites (1997), Endocrinology, 138, 2425-2434.
[Choi 1993] Choi, M.E.; Kim, E.G.; Huang, Q.; Ballermann, B.J. Rat mesangial cell hypertrophy in response to transforming growth factor-beta 1 (1993), Kidney Int., 44, 948-958.
[Matzuk 1992] Matzuk, M.M.; Bradley, A. Cloning of the human activin receptor cDNA reveals high evolutionary conservation (1992), Biochim. Biophys. Acta, 1130, 105-108.
[Georgi 1990] Georgi, L.L.; Albert, P.S.; Riddle, D.L. Daf-1, a C. elegans gene controlling dauer larva development, encodes a novel receptor protein kinase (1990), Cell, 61, 635-645.
[McCarthy 1998] McCarthy, J.V.; Ni, J.; Dixit, V.M. RIP2 is a novel NF-kappaB-activating and cell death-inducing kinase (1998), J. Biol. Chem., 273, 16968-16975.
[Thome 1998] Thome, M.; Hofmann, K.; Burns, K.; Martinon, F.; Bodmer, J.L.; Mattmann, C.; Tschopp, J. Identification of CARDIAK, a RIP-like kinase that associates with caspase-1 (1998), Curr. Biol., 8, 885-888.
[Watanabe 1995] Watanabe, N.; Broome, M.; Hunter, T. Regulation of the human WEE1Hu CDK tyrosine 15-kinase during the cell cycle (1995), EMBO J., 14, 1878-1891.
[Mueller 1995] Mueller, P.R.; Coleman, T.R.; Dunphy, W.G. Cell cycle regulation of a Xenopus Wee1-like kinase (1995), Mol. Biol. Cell, 6, 119-134.
[McGowan 1993] McGowan, C.H.; Russell, P. Human Wee1 kinase inhibits cell division by phosphorylating p34cdc2 exclusively on Tyr15 (1993), EMBO J., 12, 75-85.
[Ren 2005] Ren, Z.; Baumgarten, C.M. Antagonistic regulation of swelling-activated Cl- current in rabbit ventricle by Src and EGFR protein tyrosine kinases (2005), Am. J. Physiol., 288, H2628-2636.
[Roskoski 2004] Roskoski, R.Jr. Src protein-tyrosine kinase structure and regulation (2004), Biochem. Biophys. Res. Commun., 324, 1155-1164.
[Piccardoni 2004] Piccardoni, P.; Manarini, S.; Federico, L.; Bagoly, Z.; Pecce, R.; Martelli, N.; Piccoli, A.; Totani, L.; Cerletti, C.; Evangelista, V. SRC-dependent outside-in signalling is a key step in the process of autoregulation of beta2 integrins in polymorphonuclear cells (2004), Biochem. J., 380, 57-65.
[Nore 2003] Nore, B.F.; Mattsson, P.T.; Antonsson, P.; Backesjo, C.M.; Westlund, A.; Lennartsson, J.; Hansson, H.; Low, P.; Ronnstrand, L.; Smith, C.I. Identification of phosphorylation sites within the SH3 domains of Tec family tyrosine kinases (2003), Biochim. Biophys. Acta, 1645, 123-132.
[Chong 2005] Chong, Y.P.; Ia, K.K.; Mulhern, T.D.; Cheng, H.C. Endogenous and synthetic inhibitors of the Src-family protein tyrosine kinases (2005), Biochim. Biophys. Acta, 1754, 210-220.
[Ortega 2005] Ortega, X.; Velasquez, J.C.; Perez, L.M. IP3 production in the hypersensitive response of lemon seedlings against Alternaria alternata involves active protein tyrosine kinases but not a G-protein (2005), Biol. Res., 38, 89-99.
[Lucet 2006] Lucet, I.S.; Fantino, E.; Styles, M.; Bamert, R.; Patel, O.; Broughton, S.E.; Walter, M.; Burns, C.J.; Treutlein, H.; Wilks, A.F.; Rossjohn, J. The structural basis of Janus kinase 2 inhibition by a potent and specific pan-Janus kinase inhibitor (2006), Blood, 107, 176-183.
[Lin 2005b] Lin, X.; Ayrapetov, M.K.; Sun, G. Characterization of the interactions between the active site of a protein tyrosine kinase and a divalent metal activator (2005), BMC Biochem., 6, 25.
[Burlando 2003] Burlando, B.; Magnelli, V.; Panfoli, I.; Berti, E.; Viarengo, A. Ligand-independent tyrosine kinase signalling in RTH 149 trout hepatoma cells: comparison among heavy metals and pro-oxidants (2003), Cell. Physiol. Biochem., 13, 147-154.
[Tsai 2005] Tsai, W.B.; Zhang, X.; Sharma, D.; Wu, W.; Kinsey, W.H. Role of Yes kinase during early zebrafish development (2005), Dev. Biol., 277, 129-141.
[Senis 2003] Senis, Y.A.; Craig, A.W.; Greer, P.A. Fps/Fes and Fer protein-tyrosine kinases play redundant roles in regulating hematopoiesis (2003), Exp. Hematol., 31, 673-681.
[Sangrar 2004] Sangrar, W.; Gao, Y.; Bates, B.; Zirngibl, R.; Greer, P.A. Activated Fps/Fes tyrosine kinase regulates erythroid differentiation and survival (2004), Exp. Hematol., 32, 935-945.
[Lamant 2003] Lamant, L.; Gascoyne, R.D.; Duplantier, M.M.; Armstrong, F.; Raghab, A.; Chhanabhai, M.; Rajcan-Separovic, E.; Raghab, J.; Delsol, G.; Espinos, E. Non-muscle myosin heavy chain (MYH9): a new partner fused to ALK in anaplastic large cell lymphoma (2003), Genes Chromosomes Cancer, 37, 427-432.
[Kim 2003a] Kim, J.; Ogata, Y.; Feldman, R.A. Fes tyrosine kinase promotes survival and terminal granulocyte differentiation of factor-dependent myeloid progenitors (32D) and activates lineage-specific transcription factors (2003), J. Biol. Chem., 278, 14978-14984.
[Mahabeleshwar 2003b] Mahabeleshwar, G.H.; Kundu, G.C. Syk, a protein-tyrosine kinase, suppresses the cell motility and nuclear factor kappa B-mediated secretion of urokinase type plasminogen activator by inhibiting the phosphatidylinositol 3'-kinase activity in breast cancer cells (2003), J. Biol. Chem., 278, 6209-6221.
[Browe 2003] Browe, D.M.; Baumgarten, C.M. Stretch of beta 1 integrin activates an outwardly rectifying chloride current via FAK and Src in rabbit ventricular myocytes (2003), J. Gen. Physiol., 122, 689-702.
[Gevrey 2005] Gevrey, J.C.; Isaac, B.M.; Cox, D. Syk is required for monocyte/macrophage chemotaxis to CX3CL1 (Fractalkine) (2005), J. Immunol., 175, 3737-3745.
[Laurent 2004] Laurent, C.E.; Delfino, F.J.; Cheng, H.Y.; Smithgall, T.E. The human c-Fes tyrosine kinase binds tubulin and microtubules through separate domains and promotes microtubule assembly (2004), Mol. Cell. Biol., 24, 9351-9358.
[Meyn 2005] Meyn, M.A., 3rd; Schreiner, S.J.; Dumitrescu, T.P.; Nau, G.J.; Smithgall, T.E. Src family kinase activity is required for murine embryonic stem cell growth and differentiation (2005), Mol. Pharmacol., 68, 1320-1330.
[Lee 2003] Lee, S.; Lin, X.; Nam, N.H.; Parang, K.; Sun, G. Determination of the substrate-docking site of protein tyrosine kinase C-terminal Src kinase (2003), Proc. Natl. Acad. Sci. USA, 100, 14707-14712.
[Gnemmi 2007] Gnemmi, I.; Scotti, C.; Cappelletti, D.; Canonico, P.L.; Condorelli, F.; Rosano, C. Expression, purification and preliminary crystallographic studies on the catalytic region of the nonreceptor tyrosine kinase Fes (2007), Acta Crystallogr. Sect. F, 63, 18-20.
[Okutani 2006] Okutani, D.; Lodyga, M.; Han, B.; Liu, M. Src protein tyrosine kinase family and acute inflammatory responses (2006), Am. J. Physiol. Lung Cell Mol. Physiol., 291, L129-L141.
[Wallace 2006] Wallace, T.A.; Sayeski, P.P. Jak2 tyrosine kinase: a mediator of both housekeeping and ligand-dependent gene expression? (2006), Cell Biochem. Biophys., 44, 213-222.
[Hu 2007] Hu, X.; Dang, Y.; Tenney, K.; Crews, P.; Tsai, C.W.; Sixt, K.M.; Cole, P.A.; Liu, J.O. Regulation of c-Src nonreceptor tyrosine kinase activity by bengamide A through inhibition of methionine aminopeptidases (2007), Chem. Biol., 14, 764-774.
[Matsui 2007] Matsui, A.; Okigaki, M.; Amano, K.; Adachi, Y.; Jin, D.; Takai, S.; Yamashita, T.; Kawashima, S.; Kurihara, T.; Miyazaki, M.; Tateishi, K.; Matsunaga, S.; Katsume, A.; Honshou, S.; Takahashi, T.; Matoba, S.; Kusaba, T.; Tatsumi, T.; Matsubara, H. Central role of calcium-dependent tyrosine kinase PYK2 in endothelial nitric oxide synthase-mediated angiogenic response and vascular function (2007), Circulation, 116, 1041-1051.
[Angelucci 2007] Angelucci, A.; Bologna, M. Targeting vascular cell migration as a strategy for blocking angiogenesis: the central role of focal adhesion protein tyrosine kinase family (2007), Curr. Pharm. Des., 13, 2129-2145.
[Ortolano 2006] Ortolano, S.; Hwang, I.Y.; Han, S.B.; Kehrl, J.H. Roles for phosphoinositide 3-kinases, Brutons tyrosine kinase, and Jun kinases in B lymphocyte chemotaxis and homing (2006), Eur. J. Immunol., 36, 1285-1295.
[Frenzel 2006] Frenzel, K.; Wallace, T.A.; McDoom, I.; Xiao, H.D.; Capecchi, M.R.; Bernstein, K.E.; Sayeski, P.P. A functional Jak2 tyrosine kinase domain is essential for mouse development (2006), Exp. Cell Res., 312, 2735-2744.
[Xu 2007] Xu, D.; Kishi, H.; Kawamichi, H.; Kajiya, K.; Takada, Y.; Kobayashi, S. Involvement of Fyn tyrosine kinase in actin stress fiber formation in fibroblasts (2007), FEBS Lett., 581, 5227-5233.
[Jing 2007] Jing, Y.; Wang, M.; Tang, W.; Qi, T.; Gu, C.; Hao, S.; Zeng, X. c-Abl tyrosine kinase activates p21 transcription via interaction with p53 (2007), J. Biochem., 141, 621-626.
[McGarrigle 2006] McGarrigle, D.; Shan, D.; Yang, S.; Huang, X.Y. Role of tyrosine kinase Csk in G protein-coupled receptor- and receptor tyrosine kinase-induced fibroblast cell migration (2006), J. Biol. Chem., 281, 10583-10588.
[Doyle 2007] Doyle, S.L.; Jefferies, C.A.; Feighery, C.; Oneill, L.A. Signaling by Toll-like receptors -8 and -9 requires Brutons tyrosine kinase (2007), J. Biol. Chem., 282, 36953-36960.
[Ulanova 2007] Ulanova, M.; Asfaha, S.; Stenton, G.; Lint, A.; Gilbertson, D.; Schreiber, A.; Befus, D. Involvement of Syk protein tyrosine kinase in LPS-induced responses in macrophages (2007), J. Endotoxin Res., 13, 117-125.
[Beacham 2007] Beacham, D.; Ahn, M.; Catterall, W.A.; Scheuer, T. Sites and molecular mechanisms of modulation of Na(V)1.2 channels by Fyn tyrosine kinase (2007), J. Neurosci., 27, 11543-11551.
[Nagar 2006] Nagar, B.; Hantschel, O.; Seeliger, M.; Davies, J.M.; Weis, W.I.; Superti-Furga, G.; Kuriyan, J. Organization of the SH3-SH2 unit in active and inactive forms of the c-Abl tyrosine kinase (2006), Mol. Cell, 21, 787-798.
[Lopez-Herrera 2007] Lopez-Herrera, G.; Berron-Ruiz, L.; Mogica-Martinez, D.; Espinosa-Rosales, F.; Santos-Argumedo, L. Characterization of Brutons tyrosine kinase mutations in Mexican patients with X-linked agammaglobulinemia (2007), Mol. Immunol., 45, 1094-1098.
[Sirvent 2007] Sirvent, A.; Boureux, A.; Simon, V.; Leroy, C.; Roche, S. The tyrosine kinase Abl is required for Src-transforming activity in mouse fibroblasts and human breast cancer cells (2007), Oncogene, 26, 7313-7323.
[Lacour 2006] Lacour, S.; Doublet, P.; Obadia, B.; Cozzone, A.J.; Grangeasse, C. A novel role for protein-tyrosine kinase Etk from Escherichia coli K-12 related to polymyxin resistance (2006), Res. Microbiol., 157, 637-641.
[Kannan 2006] Kannan, S.; Audet, A.; Knittel, J.; Mullegama, S.; Gao, G.F.; Wu, M. Src kinase Lyn is crucial for Pseudomonas aeruginosa internalization into lung cells (2006), Eur. J. Immunol., 36, 1739-1752.
[Sancier 2011] Sancier, F.; Dumont, A.; Sirvent, A.; Paquay de Plater, L.; Edmonds, T.; David, G.; Jan, M.; de Montrion, C.; Coge, F.; Leonce, S.; Burbridge, M.; Bruno, A.; Boutin, J.A.; Lockhart, B.; Roche, S.; Cruzalegui, F. Specific oncogenic activity of the Src-family tyrosine kinase c-Yes in colon carcinoma cells (2011), PLoS ONE, 6, e17237.
[Nelin 2016b] Nelin, L.; White, H.; Jin, Y.; Trittmann, J.; Chen, B.; Liu, Y. The Src family tyrosine kinases src and yes have differential effects on inflammation-induced apoptosis in human pulmonary microvascular endothelial cells (2016), Am. J. Physiol. Lung Cell. Mol. Physiol., 310, L880-L888 .